Reaction: NADH + H+ + 2-Oxoglutarate <-> NAD+ + 2-Hydroxyglutarate (SABIO-RK)

Escherichia coli: 2-oxoglutarate reductase (EC 1.1.1.399), serA (P0A9T0). Source: A novel alpha-ketoglutarate reductase activity of the serA-encoded 3-phosphoglycerate dehydrogenase of Escherichia coli K-12 and its possible implications for human 2-hydroxyglutaric aciduria (PMID 8550422).
  H+ + 2-Oxoglutarate + NADH => NAD+ + 2-Hydroxyglutarate; recombinant; 37 °C; kcat 33.3 s^-1, concentration(unknown compound) 0.005 mg/ml, concentration(NADH) 0.00025 M, kcat/Km(2-Oxoglutarate) 3.8e+05 M^-1 s^-1, Km(2-Oxoglutarate) 8.8e-05 M, Vmax 0.000185 mol s^-1 g^-1
  NADH + 2-Oxoglutarate + H+ => 2-Hydroxyglutarate + NAD+; inhibited by Serine; rate law Noncompetitive inhibition; recombinant; 37 °C; IC50(Serine) 7.6e-06 M, concentration(unknown compound) 0.005 mg/ml, concentration(2-Oxoglutarate) 0.005 M, concentration(NADH) 0.00025 M, Ki(Serine) 5.4e-06 M
  2-Oxoglutarate + H+ + NADH => NAD+ + 2-Hydroxyglutarate; inhibited by (R)-2-Hydroxyglutarate; rate law Competitive product inhibition; recombinant; 37 °C; concentration(unknown compound) 0.005 mg/ml, concentration(NADH) 0.00025 M, Ki(2-Hydroxyglutarate) 0.00037 M, concentration(2-Oxoglutarate) 0.005 M
  H+ + 2-Oxoglutarate + NADH => 2-Hydroxyglutarate + NAD+; inhibited by Glycerate 3-phosphate; rate law Noncompetitive inhibition; recombinant; 37 °C; Ki(Glycerate 3-phosphate) 0.0127 M, concentration(NADH) 0.00025 M, concentration(2-Oxoglutarate) 0.005 M, concentration(unknown compound) 0.005 mg/ml
Geobacillus stearothermophilus: L-lactate dehydrogenase (EC 1.1.1.27).
  2-Oxoglutarate + NADH + H+ => NAD+ + 2-Hydroxyglutarate; recombinant; pH 6, 25 °C; concentration(unknown compound) 6e-08 to 2.6e-06 M, Km(2-Oxoglutarate) 0.0039 M, concentration(NADH) 0.0002 M, kcat/Km(2-Oxoglutarate) 1050 M^-1 s^-1, concentration(2-Oxoglutarate) 0.0001 to 0.04 M, kcat 4.1 s^-1
Geobacillus stearothermophilus: L-lactate dehydrogenase (EC 1.1.1.27), ldh (P00344). Source: Improved specificity toward substrates with positively charged side chains by site-directed mutagenesis of the L-lactate dehydrogenase of Bacillus stearothermophilus (PMID 7703235).
  H+ + NADH + 2-Oxoglutarate => 2-Hydroxyglutarate + NAD+; Km(2-Oxoglutarate) 0.0121 ± 0.0008 M, concentration(2-Oxoglutarate) 0.00242 to 0.0605 M, concentration(NADH) 0.0002 M, kcat/Km(2-Oxoglutarate) 250 M^-1 s^-1, kcat 3 ± 0.1 s^-1
  NADH + 2-Oxoglutarate + H+ => NAD+ + 2-Hydroxyglutarate; Km(2-Oxoglutarate) 0.0109 ± 0.0004 M, concentration(NADH) 0.0002 M, concentration(2-Oxoglutarate) 0.00218 to 0.0545 M, kcat 2.3 ± 0.1 s^-1, kcat/Km(2-Oxoglutarate) 210 M^-1 s^-1
Methanocaldococcus jannaschii: (R)-2-hydroxyacid dehydrogenase (EC 1.1.1.272), comC (Q58820). Source: Identification of an Archaeal 2-Hydroxy Acid Dehydrogenase Catalyzing Reactions Involved in Coenzyme Biosynthesis in Methanoarchaea (PMID 10850983).
  H+ + 2-Oxoglutarate + NADH => NAD+ + 2-Hydroxyglutarate; rate law Michaelis-Menten; recombinant; pH 8, 70 °C; concentration(2-Oxoglutarate) 0 to 0.008 M, concentration(NADH) 0.0003 M, Vmax/Km(2-Oxoglutarate) 433.3 s^-1 g^-1, Vmax 0.0008167 ± 5.333e-05 mol s^-1 g^-1, Km(2-Oxoglutarate) 0.0019 ± 0.0003 M